TPP regulon
Ralstonia solanacearum GMI1000, RegPrecise 3

Biological process: Thiamine biosynthesis
Effector: Thiamine pyrophosphate
Regulator family: RF00059
Regulog: TPP - Ralstonia
Regulator type: RNA regulatory element
Size: 3 genes in 1 operons
Method: comparative genomics reconstruction; positions are relative to the first gene's start codon

Regulated operons:
Operon thiC-thiO-thiS
  Element: TTGGATGAAACAGGG... at -196 (score 59.8)
  thiC (RSc0113): Phosphomethylpyrimidine synthase
  thiO (RS00982): Glycine oxidase ThiO (EC 1.4.3.19)
  thiS (RS00981): Sulfur carrier protein ThiS
